Organism: Saccharomyces cerevisiae S288C
EC: 2.7.11.25
General function: signal transduction involved in filamentous growth
Specific function: Serine/threonine protein kinase required for cell-type-specific transcription and signal transduction in yeast. It is thought that it phosphorylates the STE7 protein kinase which itself, phosphorylates the FUS3 and or KSS1 kinases.

Pathways
Stress-activated signalling pathways: high osmolarity (PW002516); Stress-activated signalling pathways: high osmolarity 1469654356 (PW002970); Stress-activated signalling pathways: pheromone stress test 1 (PW012843); Stress-activated signalling pathways: starvation test 1 (PW003483)

Gene Ontology
Function: ATP binding; pheromone-dependent signal transduction involved in conjugation with cellular fusion; cytoplasm; invasive growth in response to glucose limitation; MAPK cascade involved in cell wall organization or biogenesis; protein phosphorylation; pseudohyphal growth; regulation of transposition, RNA-mediated; signal transduction involved in filamentous growth; cellular response to heat; identical protein binding; MAP kinase kinase kinase activity; SAM domain binding; activation of MAPKK activity; MAPK cascade involved in osmosensory signaling pathway; osmosensory signaling pathway via Sho1 osmosensor

Protein: Serine/threonine-protein kinase STE11 (STE11, YLR362W, UniProt P23561)